Inactivation of the Wnt/Beta-catenin pathway
The Significance of the Wnt/β-Catenin Pathway and Related Proteins in Gastrointestinal Malignancies. Adrianna Romanowicz, et al. Int J Mol Sci. 2025 Sep;26(17). PMC12428386, F2

Inactivation of the Wnt/β-catenin pathway. APC: adenomatous polyposis coli; Axin: Axin proteins; β-TrCP: beta-Transducin Repeat-Containing Protein; CK1: casein kinase I; FZD: specific sevenfold transmembrane receptor Frizzled protein; GSK-3β: glycogen synthase kinase-3β; LRP: phosphorylated lipoprotein receptor; TCF/LEF: β-catenin-T-cell factor/lymphoid enhancer-binding factor

Text mining of the figure suggests these Homo sapiens genes: APC, GSK3B, CTNNB1
